Possible Homo sapiens genes, matched automatically to the figure's text: PALM, RHOA, CDC42, AN
Possible Mus musculus genes, matched automatically to the figure's text: di, Palm, ras, Rhoa, Cdc42

Caption: Important events during research development of macropinocytosis in cancers. The references and themes are as follows: Pinocytosis. (1) Induction of membrane ruffling and fluid-phase pinocytosis in quiescent fibroblasts by Ras proteins. (2) The small GTP-binding protein rac regulates growth factor-induced membrane ruffling.(3) Macropinocytosis.(4) Developmental control of endocytosis in dendritic cells by Cdc42 (). Rab5 is a signaling GTPase involved in actin remodeling by receptor tyrosine kinases (). Phosphoinositides in cell regulation and membrane dynamics (). Spatiotemporal dynamics of RhoA activity in migrating cells (). Active RAS triggers death in glioblastoma cells through hyperstimulation of macropinocytosis (). Macropinocytosis of protein is an amino acid supply route in RAS-transformed cells (). The Utilization of Extracellular Proteins as Nutrients Is Suppressed by mTORC1 (). Communication by Extracellular Vesicles: Where We Are and Where We Need to Go (). EGFR-Pak Signaling Selectively Regulates Glutamine Deprivation-Induced Macropinocytosis (). Plasma membrane V-ATPase controls oncogenic RAS-induced macropinocytosis (). Syndecan 1 is a critical mediator of macropinocytosis in pancreatic cancer (). The JNK signaling pathway plays a key role in methuosis (non-apoptotic cell death) induced by MOMIPP in glioblastoma (). Lipid-gated monovalent ion fluxes regulate endocytic traffic and support immune surveillance (). Water loss regulates cell and vesicle volume ().
Paper: The Dual Role of Macropinocytosis in Cancers: Promoting Growth and Inducing Methuosis to Participate in Anticancer Therapies as Targets. Shaojuan Song, et al. Front Oncol. 2020;10:570108. PMC7851083, F1
Pathway figure: Important events during research development of macropinocytosis in cancers
